# C1b-C1c:*-O1a:C5a+C6a-C1c+C6a; C5a-C1c:*-*:C1b+C6a+O5a-C1c+C6a+O1a
KEGG reaction class RC01382 (atom-type changes at the reaction centre, the different atoms and the matched atoms)

Substrate-product pairs:
Oxaloacetate / (R,R)-Tartaric acid
Oxaloacetate / (S,S)-Tartaric acid

Reactions:
(R,R)-Tartaric acid <=> Oxaloacetate + H2O (R00339)
(S,S)-Tartaric acid <=> Oxaloacetate + H2O (R00340)

Pathways:
Glyoxylate and dicarboxylate metabolism (rn00630)
Metabolic pathways (rn01100)

Orthologs:
L(+)-tartrate dehydratase alpha subunit [EC:4.2.1.32] (K03779)
L(+)-tartrate dehydratase beta subunit [EC:4.2.1.32] (K03780)
